Pathway figure: Targeting the TGFB signalling pathway in disease
Paper: Targeting the TGFβ signalling pathway in disease. Rosemary J. Akhurst, et al. Nat Rev Drug Discov. ;11(10):790-811. PMC3520610, F5
Candidate Homo sapiens genes, from OCR of the figure and alias matching: SMAD3, SMAD2, SMAD4, TF

Caption: Transforming growth factor-p (TGFβ) signalling can be inhibited by: sequestering ligands using soluble receptor ectodomain constructs (ligand traps) derived from TGFβ receptortype II (TpRII) or TpRIII; using TGFβ-neutralizing antibodies; or with TpRII or TpRI kinase inhibitors. Furthermore, translation of TGFβ mRNA can be blocked by targeting TGFβ mRNA with antisense oligonucleotides, thus preventing the production of the ligand. Different small-molecule kinase inhibitors against TpRI have been developed to block its kinase activity. Peptide inhibitors against specific TGFβ ligands are also used. Other approaches block the transformation of TGFβ from the latent to the active form. Three molecules are shown that either affect TGFβ signalling indirectly (losartan) or that have an as-yet-unidentified target (tranilast and pirfenidone). All of these approaches decrease the initiation of intracellular receptor signalling pathways, such as phosphorylation of downstream receptor-specific SMADs (R-SMADs), and thereby blunt the transcriptional regulation of target genes. ATI, angiotensin II type 1 receptor; co-TFs, co-transcription factors; FOXH1B, forkhead box protein H1B; LEF, lymphoid enhancer-binding factor; LSKL, Leu-Ser-Lys-Leu peptide; TRX, thioredoxin.
